Caption: Schematic illustration of the core molecular mechanisms underlying Fisetin’s protective effects in the mammalian reproductive system. Fisetin exerts its beneficial actions by modulating a complex signaling network that includes (1) activating the Nrf2/ARE pathway to enhance antioxidant enzyme expression and scavenge reactive oxygen species (ROS); (2) inhibiting the TLR4/MyD88/NF-κB pathway to suppress the production of pro-inflammatory cytokines (e.g., TNF-α, IL-1β, IL-6); (3) regulating the AMPK/SIRT1/PI3K/Akt/mTOR axis to improve cellular energy metabolism, promote autophagy, and inhibit excessive apoptosis; and (4) restoring endocrine balance by positively regulating the hypothalamic–pituitary–gonadal (HPG) axis. Collectively, these coordinated actions protect ovarian follicles, oocytes, testicular seminiferous tubules, and epididymal sperm from various stressors, ultimately safeguarding fertility in both females and males. Abbreviations: ROS, reactive oxygen species; ARE, antioxidant response element; TLR4, toll-like receptor 4; MyD88, myeloid differentiation primary response 88; NF-κB, nuclear factor kappa-B; TNF-α, tumor necrosis factor-alpha; IL, interleukin; AMPK, AMP-activated protein kinase; SIRT1, sirtuin 1; PI3K, phosphoinositide 3-kinase; Akt, protein kinase B; mTOR, mammalian target of rapamycin; HPG, hypothalamic–pituitary–gonadal
Paper: Role of Fisetin in the Mammalian Reproductive System. Yilong Chen, et al. Vet Sci. 2026 May;13(5). PMC13211493, F1
Pathway figure: The core molecular mechanisms underlying Fisetin’s protective effects in the mammalian reproductive system
